Pathway figure: Oligomeric Proanthocyanidins Ameliorate Cadmium-Induced Senescence of Osteocytes Through Combating Oxidative Stress and Inflammation
Paper: Oligomeric Proanthocyanidins Ameliorate Cadmium-Induced Senescence of Osteocytes Through Combating Oxidative Stress and Inflammation. Gengsheng Yu, et al. Antioxidants (Basel). 2024 Dec;13(12). PMC11727362, F9
Automatic matches of the figure's words to Homo sapiens gene names (unchecked): GABPA, NFE2L2, NFKB1, CAT, CRAT, GLYAT, SOD1, SOD2, SOD3, IL1A, IL1B, IL6

Caption: Schematic representation of the dual molecular mechanisms by which OPC ameliorates cadmium-induced senescence of osteocytes: (i) suppression of oxidative stress and ROS accumulation through modulating the Nrf2 signaling pathway, and (ii) inhibition of pro-inflammatory cytokine production via regulating the NF-κB signaling. (Red downward arrows represent decreased levels of antioxidant enzyme activity, and red up arrows represent increased levels of inflammatory factors)
